Pathway figure: Mechanism underling the inhibition of gastric cancer progression through profilin-1 silencing
Paper: Silencing profilin-1 inhibits gastric cancer progression via integrin β1/focal adhesion kinase pathway modulation. Ya-Jun Cheng, et al. World J Gastroenterol. 2015 Feb 28;21(8):2323-2335. PMC4342907, F7
Automatic matches of the figure's words to Homo sapiens gene names (unchecked): AKT3, PIK3R4, AKT1, MTOR, PIK3R6, EIF2AK3, MAPK14, AKT2, PTK2, PIK3R3, PIK3R5, MAPK1, MAPK3, MAPK13, MAPK11, PIK3CA, PIK3CG, PIK3CB, MAPK12, PIK3CD

Caption: Schematic diagram of the mechanism underling the inhibition of gastric cancer progression through profilin-1 silencing. Profilin-1 (PFN1) silencing decreases actin filament assembly and reduces the binding among PFN1, actin and integrin β1, which inhibits the focal adhesion kinase (FAK) activation through the down regulation of integrin β1 expression. FAK inhibition through profilin-1 silencing inhibits gastric cancer progression via mitogen-activated protein kinase and phosphatidylinositol 3-kinase (PI3K)/AKT signaling pathways. mTOR: Mammalian target of rapamycin.
